# AKR1B10 (Aldo-keto reductase family 1 member B10, O60218), Homo sapiens

Lipid metabolism enzyme curated in SwissLipids (SLP:000001873). Curated reactions: 7.

1. all-trans-retinal + NADPH + H(+) => all-trans-retinol + NADP(+) (RHEA:25035)
2. 9-cis-retinal + NADPH + H(+) => 9-cis-retinol + NADP(+) (RHEA:54918)
3. 13-cis-retinal + NADPH + H(+) => 13-cis-retinol + NADP(+) (RHEA:54922)
4. 1-hexadecanoyl-2-(5-oxopentanoyl)-sn-glycero-3-phosphocholine + H(+) + NADPH => 1-hexadecanoyl-2-(5-hydroxypentanoyl)-sn-glycero-3-phosphocholine + NADP(+) (RHEA:58513)
5. 1-hexadecanoyl-2-(7-oxoheptanoyl)-sn-glycero-3-phosphocholine + H(+) + NADPH => 1-hexadecanoyl-2-(7-hydroxyheptanoyl)-sn-glycero-3-phosphocholine + NADP(+) (RHEA:58753)
6. 1-hexadecanoyl-2-(9-oxononanoyl)-sn-glycero-3-phosphocholine + H(+) + NADPH => 1-hexadecanoyl-2-(9-hydroxynonanoyl)-sn-glycero-3-phosphocholine + NADP(+) (RHEA:58593)
7. 1-hexadecanoyl-2-(5-oxopentanoyl)-sn-glycero-3-phosphoethanolamine + H(+) + NADPH => 1-hexadecanoyl-2-(5-hydroxypentanoyl)-sn-glycero-3-phosphoethanolamine + NADP(+) (RHEA:58757)